CYSLTR2 (Homo sapiens): relations recorded in Comparative Toxicogenomics Database
Pathway Commons computed the links between genes from records about chemicals. Many just mean that two genes share a chemical or a treatment in the cited papers.

CYSLTR2 changes the state of ALG2 [PMID 11093801, 18997320]; ALOX5 [PMID 7577949, 11093801]; ALPP [PMID 11093801, 16815919]; ANXA5 [PMID 11093801, 11578147, 16076491]; AOC1 [PMID 11093801, 12072962]; BID [PMID 11093801, 19284563]; CALM1 [PMID 11093801, 15381065, 15628869]; CAPN1 [PMID 11093801, 31398423]; CASR [PMID 11093801]; CDK5R1 [PMID 11093801, 18242949]; CP [PMID 11093801, 17242517]; F8 [PMID 11093801, 11513607]; GABBR1 [PMID 11093801, 15627515]; GABBR2 [PMID 11093801, 15627515]; GAST [PMID 9277405, 11093801]; IL1B [PMID 11093801, 21320518]; IL2 [PMID 11093801, 21320518]; ITGB1BP2 [PMID 11093801, 23184943]; ITIH1 [PMID 11093801, 16768462]; ITIH2 [PMID 11093801, 16768462]; MARCO [PMID 11093801, 18836211]; MGP [PMID 11093801, 18369157]; MMP2 [PMID 11093801, 22314268]; MMP9 [PMID 11093801, 22314268]; OCLN [PMID 11054866, 11093801].
CYSLTR2 changes the state of PCDH19 [PMID 11093801, 18469813]; PRL [PMID 6197504, 11093801]; PRLR [PMID 6197504, 11093801]; PTK2 [PMID 10640419, 11054866, 11093801, 29803841]; RYR1 [PMID 11093801, 15381065, 15628869]; S100A13 [PMID 11093801, 16766622]; S100A2 [PMID 11093801, 17239974]; S100A8 [PMID 11093801, 17050004]; S100A9 [PMID 11093801, 17050004]; SOD1 [PMID 11093801]; SUGT1 [PMID 11093801, 23184943]; TJP1 [PMID 11054866, 11093801]; TNFAIP6 [PMID 11093801, 16768462]; TNNC1 [PMID 11093801, 18212018]; UMOD [PMID 11093801, 35263610]; WNT5A [PMID 11093801, 24658506].
CYSLTR2 controls production of 1D-myo-inositol 1-phosphate [PMID 33288675]; Ca ++ [PMID 11093801].
CYSLTR2 has its state changed by ALOX5 [PMID 10851239, 11093801, 12629151, 15888248, 33288675]; ALOX5AP [PMID 11093801]; LTC4S [PMID 10666225, 11093801]; PLA2G5 [PMID 9495842, 11093801].
CYSLTR2 is affected by 2-palmitoylglycerol [PMID 37199045]; BAYu9773 [PMID 11093801]; CGP 52608 [PMID 28238834]; MK 571 [PMID 10851239]; Resveratrol [PMID 23557933]; S-(1,2-dichlorovinyl)-L-cysteine [PMID 35811015]; benzo[a]pyrene [PMID 27901495]; bis(2-ethylhexyl) phthalate [PMID 31163220]; copper(II) sulfate [PMID 19549813]; doxorubicin [PMID 29803840]; lead(0) [PMID 19921347]; leukotriene C4 [PMID 10851239]; leukotriene D4 [PMID 33288675]; leukotriene E4 [PMID 10851239]; lipopolysaccharide [PMID 35811015]; methotrexate [PMID 24449571]; montelukast [PMID 10851239]; ozone [PMID 35430440]; triclosan [PMID 30510588]; zafirlukast [PMID 10851239].
CYSLTR2 is in a complex with ARRB1; ARRB2; RORA.